MNXR179564: RXN1F-143

Reaction: gibberellin A12 + O2 = gibberellin A53
Not balanced or not checked.
Compounds:
- gibberellin A12 (MNXM496901; chebi:58627), C20H26O4, charge -2, SMILES C=C1C[C@]23C[C@H]1CC[C@H]2[C@]1(C)CCC[C@@](C)(C(=O)[O-])[C@H]1[C@@H]3C(=O)[O-]
- O2 (MNXM735438; chebi:15379), O2, charge 0, SMILES O=O
- gibberellin A53 (MNXM734814; chebi:143954), C20H26O5, charge -2, SMILES C=C1C[C@]23C[C@@]1(O)CC[C@H]2[C@]1(C)CCC[C@@](C)(C(=O)[O-])[C@H]1[C@@H]3C(=O)[O-]

The same reaction in each source database:
- ModelSEED rxn30997 (RXN1F-143; reac_1175): O2 + Gibberellin A12 = Gibberellin A53
